1-hexadecanoyl-sn-glycero-3-phospho-(1D-myo-inositol) + octadecanoyl-CoA = 1-hexadecanoyl-2-octadecanoyl-sn-glycero-3-phospho-(1D-myo-inositol) + CoA
Rhea reaction RHEA:35875

Left side:
- 1-hexadecanoyl-sn-glycero-3-phospho-(1D-myo-inositol) [1-hexadecanoyl-sn--glycero-3-phospho-D-myo-inositol(1−)]: CHEBI:72833; formula C25H48O12P, charge -1; SMILES CCCCCCCCCCCCCCCC(=O)OC[C@@H](O)COP(=O)([O-])O[C@@H]1[C@H](O)[C@H](O)[C@@H](O)[C@H](O)[C@H]1O
- octadecanoyl-CoA [stearoyl-CoA(4−)]: CHEBI:57394; formula C39H66N7O17P3S, charge -4; SMILES CCCCCCCCCCCCCCCCCC(=O)SCCNC(=O)CCNC(=O)[C@H](O)C(C)(C)COP(=O)([O-])OP(=O)([O-])OC[C@H]1O[C@@H](n2cnc3c(N)ncnc32)[C@H](O)[C@@H]1OP(=O)([O-])[O-]
Right side:
- 1-hexadecanoyl-2-octadecanoyl-sn-glycero-3-phospho-(1D-myo-inositol) [1-hexadecanoyl-2-octadecanoyl-sn-glycero-3-phospho-D-myo-inositol(1−)]: CHEBI:72836; formula C43H82O13P, charge -1; SMILES CCCCCCCCCCCCCCCCCC(=O)O[C@H](COC(=O)CCCCCCCCCCCCCCC)COP(=O)([O-])O[C@@H]1[C@H](O)[C@H](O)[C@@H](O)[C@H](O)[C@H]1O
- CoA [coenzyme A(4−)]: CHEBI:57287; formula C21H32N7O16P3S, charge -4; SMILES CC(C)(COP(=O)([O-])OP(=O)([O-])OC[C@H]1O[C@@H](n2cnc3c(N)ncnc32)[C@H](O)[C@@H]1OP(=O)([O-])[O-])[C@@H](O)C(=O)NCCC(=O)NCCS
Reaction SMILES (left to right): CCCCCCCCCCCCCCCC(=O)OC[C@@H](O)COP(=O)([O-])O[C@@H]1[C@H](O)[C@H](O)[C@@H](O)[C@H](O)[C@H]1O.CCCCCCCCCCCCCCCCCC(=O)SCCNC(=O)CCNC(=O)[C@H](O)C(C)(C)COP(=O)([O-])OP(=O)([O-])OC[C@H]1O[C@@H](N2C=NC3=C2N=CN=C3N)[C@H](O)[C@@H]1OP(=O)([O-])[O-]>>CCCCCCCCCCCCCCCCCC(=O)O[C@H](COC(=O)CCCCCCCCCCCCCCC)COP(=O)([O-])O[C@@H]1[C@H](O)[C@H](O)[C@@H](O)[C@H](O)[C@H]1O.CC(C)(COP(=O)([O-])OP(=O)([O-])OC[C@H]1O[C@@H](N2C=NC3=C2N=CN=C3N)[C@H](O)[C@@H]1OP(=O)([O-])[O-])[C@@H](O)C(=O)NCCC(=O)NCCS
Status: approved, chemically balanced.
Specific form of: a 1-acyl-sn-glycero-3-phospho-(1D-myo-inositol) + an acyl-CoA = a 1,2-diacyl-sn-glycero-3-phospho-(1D-myo-inositol) + CoA (RHEA:33195)

Enzymes curated in Swiss-Prot (4 proteins, 4 organisms):
- Homo sapiens (Human): LCLAT1, Lysocardiolipin acyltransferase 1 (Q6UWP7; physiological direction left-to-right; experimental; PMID:19075029)
- Danio rerio (Zebrafish) (Brachydanio rerio): lclat1, Lysocardiolipin acyltransferase 1 (Q6NYV8; physiological direction left-to-right; by similarity)
- Gallus gallus (Chicken): LCLAT1, Lysocardiolipin acyltransferase 1 (Q5F3X0; physiological direction left-to-right; by similarity)
- Mus musculus (Mouse): Lclat1, Lysocardiolipin acyltransferase 1 (Q3UN02; physiological direction left-to-right; by similarity)

Literature: PMID:19075029
